Selenium
Oryzias latipes, Comparative Toxicogenomics Database, MeSH D012643

Selenium results in decreased expression of mRNA:
- FURINA, MHC1UCA, NPY (PMID 39779229)
